Enzyme: bisanhydrobacterioruberin hydratase
EC 4.2.1.161
Class: Lyases > Carbon-oxygen lyases > Hydro-lyases
Systematic name: bacterioruberin hydro-lyase (bisanhydrobacterioruberin-forming)
Also called: CruF; C50 carotenoid 2'',3''-hydratase

Reaction
  bacterioruberin = bisanhydrobacterioruberin + 2 H2O (overall reaction)
  (1a) bacterioruberin = monoanhydrobacterioruberin + H2O
  (1b) monoanhydrobacterioruberin = bisanhydrobacterioruberin + H2O

Reactions in KEGG
  Bacterioruberin <=> Bisanhydrobacterioruberin + 2 H2O (R12710)
  Bacterioruberin <=> Monoanhydrobacterioruberin + H2O (R12711)
  Monoanhydrobacterioruberin <=> Bisanhydrobacterioruberin + H2O (R12712)

Substrates
  bacterioruberin; monoanhydrobacterioruberin

Products
  bisanhydrobacterioruberin; H2O; monoanhydrobacterioruberin

Pathways
  Carotenoid biosynthesis (map00906)
  Metabolic pathways (map01100)
  Biosynthesis of secondary metabolites (map01110)

Comment
  The enzyme, isolated from the archaeon Haloarcula japonica, is involved in the biosynthesis of the C50 carotenoid bacterioruberin. In this pathway it catalyses the introduction of hydroxyl groups to C3'' and C3''' of bisanhydrobacterioruberin to generate bacterioruberin.

Orthologs
  bisanhydrobacterioruberin hydratase (cruF, K08977)

History
  EC 4.2.1.161 created 2015

References
  Yang Y et al. Complete biosynthetic pathway of the C50 carotenoid bacterioruberin from lycopene in the extremely halophilic archaeon Haloarcula japonica. J Bacteriol 197:1614-23 (2015) PMID:25712483
